# (Gal)1 (Xyl)1 (Ser)1
KEGG glycan G00155

Properties:
- Mass: 294.3 (Ser)
- Composition: (Gal)1 (Xyl)1 (Ser)1

Reactions:
- UDP-D-galactose + G00154 <=> UDP + G00155 (R05926, EC 2.4.1.133)
- UDP-D-galactose + G00155 <=> UDP + G00156 (R05927, EC 2.4.1.134)

Pathways:
- Glycosaminoglycan biosynthesis - chondroitin sulfate / dermatan sulfate (map00532)
- Glycosaminoglycan biosynthesis - heparan sulfate / heparin (map00534)
- Metabolic pathways (map01100)

Modules:
- Glycosaminoglycan biosynthesis, linkage tetrasaccharide (M00057)

Orthologs:
- xylosylprotein 4-beta-galactosyltransferase [EC:2.4.1.133] (K00733)

Cross-references:
- CCSD
- GlyTouCan: G78098IA
- JCGGDB: JCGG-STR018505
